RTX toxin RtxA
KEGG ortholog K10953
Symbol: rtxA

[Pathways]
* Vibrio cholerae infection (map05110)

[Modules]
* Vibrio cholerae pathogenicity signature, cholera toxins (M00850)

[Functional classification]
* KEGG Orthology (KO) > Brite Hierarchies > Protein families: signaling and cellular processes > Bacterial toxins
* Bacterial toxins > Type II toxins: Membrane damaging toxins > Pore-forming toxins, RTX

[Cross-references]
* COG: COG2931

[References]
* Boardman BK and Satchell KJ. Vibrio cholerae strains with mutations in an atypical type I secretion system accumulate RTX toxin intracellularly. J Bacteriol 186:8137-43 (2004) doi:10.1128/JB.186.23.8137-8143.2004
* Satchell KJ. MARTX, multifunctional autoprocessing repeats-in-toxin toxins. Infect Immun 75:5079-84 (2007) doi:10.1128/IAI.00525-07
